4 reactions in ModelSEED biochemistry, ordered through shared intermediates.

1. NADPH + O2 + H+ + (S)-N-Methylcoclaurine + (R)-N-Methylcoclaurine => 2 H2O + NADP + Berbamunine
  (S)-N-methylcoclaurine, NADPH:oxygen oxidoreductase (C-O phenol-coupling), rxn03210; EC 1.14.21.3
2. NADPH + O2 + H+ + 2 (R)-N-Methylcoclaurine => 2 H2O + NADP + Guattegaumerine
  (S)-N-Methylcoclaurine, NADPH:oxygen oxidoreductase (C-O phenol-coupling), rxn03530; EC 1.14.21.3
3. O2 + 2 (R)-N-Methylcoclaurine + Reduced flavin <=> 2 H2O + H+ + Guattegaumerine + Flavin
  unnamed reaction, rxn40589
4. O2 + (S)-N-Methylcoclaurine + (R)-N-Methylcoclaurine + Reduced flavin <=> 2 H2O + H+ + Berbamunine + Flavin
  unnamed reaction, rxn46839; EC 1.14.19.66

The MetaCyc pathway above is bisbenzylisoquinoline alkaloid biosynthesis.
Classes: Isoquinoline and Benzylisoquinoline Alkaloid Biosynthesis; Alkaloid Biosynthesis; Nitrogen-Containing Secondary Compound Biosynthesis; Secondary Metabolite Biosynthesis